Pathway figure: The innate immune response to human coronavirus infection
Paper: Prevention and treatment of COVID-19: Focus on interferons, chloroquine/hydroxychloroquine, azithromycin, and vaccine. Bianza Moise Bakadia, et al. Biomed Pharmacother. 2021 Jan;133:111008-111008. PMC7831445, Fig. 3
Candidate Homo sapiens genes, from OCR of the figure and alias matching: ACE2, STAT1, STAT2, TLR8, TLR3, TLR7, WNK3, TMPRSS2, MYD88, IRF9, TBK1, MAVS, IRF7, NOS2, ISG15, IRF3, CGAS, TYK2, JAK1

Caption: Schematic illustration of the innate immune response to human coronavirus infection. The HCoVs infect the host cell through interaction between its spike protein (S) and the cell receptor, ACE2. Upon viral RNA recognition, the PRRs activate the innate cellular response reactions that normally lead to the production of pro-inflammatory cytokines and IFNs through NF-kB and IRF3/IRF7 (A). IFNs, secreted in an autocrine and paracrine behavior, induce the expression of ISGs via the JAK-STAT signaling pathway involved in antiviral response (B). Some viral proteins such as SARS-CoV’s NSP1, PLP, NSP10, NSP13, NSP14, NSP15, ORF3b, and ORF9b proteins and the MERS-CoV’s NS4a, NS4b, ORF4a, ORF4b, and ORF5 proteins inhibit this natural response at several levels. See for detailed mechanisms at each level.HCoVs, human coronavirus; PRRs, pattern-recognition receptors; TLRs, toll-like receptors; RIG-I, retinoic acid-inducible gene I; MAVS, mitochondrial antiviral signaling protein; NSP, non-structural protein; IRF, IFNs regulatory factor; STAT, signal transducer and activator of transcription; ORF, open reading frame; PLP, papain-like protease; ISG, IFN-stimulated genes; N, nucleocapsid protein; M, matrix protein; E, envelope protein; TBK1, TANK-binding kinase-1; MyD88, myeloid differentiation primary response 88; TRIF, TIR domain-containing adapter-inducing IFN-β; PKR, protein kinase R; RIG-I, retinoic acid-inducible gene 1; RLRs, RIG-I-like receptors; STING, stimulator of interferon genes; MDA-5, melanoma differentiation-associated protein 5; IkB, inhibitor of nuclear factor kB; IKK-ε, IκB kinase-ε; NLRP3, NOD-like receptor family pyrin domain containing 3; IFNAR, interferon alpha and beta receptor; IFNLR, interferon lambda receptor; TRIMs, tripartate motif proteins; P, phosphate; GBPs, guanylate binding proteins; OASs, oligo adenylate synthases; NOS2, nitric oxide synthase 2; IFITMs, IFN-induced transmembrane proteins.
